Pathway: lipoprotein biosynthesis (diacylglyceryl transfer)
Organism: Escherichia coli O6:H1 (strain CFT073 / ATCC 700928 / UPEC)

Class: Protein modification

Member: Phosphatidylglycerol--prolipoprotein diacylglyceryl transferase, gene lgt (c3423), UniProt P60957, EC 2.5.1.145
  L-cysteinyl-[prolipoprotein] + a 1,2-diacyl-sn-glycero-3-phospho-(1'-sn-glycerol) = an S-1,2-diacyl-sn-glyceryl-L-cysteinyl-[prolipoprotein] + sn-glycerol 1-phosphate + H(+) [RHEA:56712]
  Location: Cell inner membrane; Multi-pass membrane protein
  Evidence for the pathway: by sequence model
